Organism: Lachnoclostridium phytofermentans (strain ATCC 700394 / DSM 18823 / ISDg) (Clostridium phytofermentans)

Member: S-adenosylmethionine:tRNA ribosyltransferase-isomerase, gene queA (Cphy_2280), UniProt A9KK69, EC 2.4.99.17
  7-aminomethyl-7-carbaguanosine(34) in tRNA + S-adenosyl-L-methionine = epoxyqueuosine(34) in tRNA + adenine + L-methionine + 2 H(+) [RHEA:32155]
  Location: Cytoplasm
  Evidence for the pathway: by sequence model
Member: Queuine tRNA-ribosyltransferase, gene tgt (Cphy_3438), UniProt A9KHU4, EC 2.4.2.29
  7-aminomethyl-7-carbaguanine + guanosine(34) in tRNA = 7-aminomethyl-7-carbaguanosine(34) in tRNA + guanine [RHEA:24104]
  Cofactors: Zn(2+)
  Function: Catalyzes the base-exchange of a guanine (G) residue with the queuine precursor 7-aminomethyl-7-deazaguanine (PreQ1) at position 34 (anticodon wobble position) in tRNAs with GU(N) anticodons (tRNA-Asp, -Asn, -His and -Tyr). Catalysis occurs through a double-displacement mechanism. The nucleophile active site attacks the C1' of nucleotide 34 to detach the guanine base from the RNA, forming a covalent enzyme-RNA intermediate. The proton acceptor active site deprotonates the incoming PreQ1, allowing a nucleophilic attack on the C1' of the ribose to form the product. After dissociation, two additional enzymatic reactions on the tRNA convert PreQ1 to queuine (Q), resulting in the hypermodified nucleoside queuosine (7-(((4,5-cis-dihydroxy-2-cyclopenten-1-yl)amino)methyl)-7-deazaguanosine).
  Evidence for the pathway: by sequence model

Pathway: tRNA-queuosine biosynthesis (trna modification) in Lachnoclostridium phytofermentans (strain ATCC 700394 / DSM 18823 / ISDg) (Clostridium phytofermentans).
